# 3-hydroxyisobutyryl-CoA hydrolase, mitochondrial (HIBCH, UniProt Q9VF79)

Organism: not recorded
EC: 3.1.2.4

## Reactions catalysed
3-Hydroxypropionyl-CoA + Water <=> Hydroxypropionic acid + Coenzyme A

## Function
Hydrolyzes 3-hydroxyisobutyryl-CoA (HIBYL-CoA), a saline catabolite.